Pathway figure: Inhibition of LTC4S enhances the production of PCTR, MCTR, and RCTR
Paper: Biosynthetic metabolomes of cysteinyl-containing immunoresolvents. Charlotte C. Jouvene, et al. FASEB J. 2019 Dec;33(12):13794-13807. PMC6894058, F5

Caption: Inhibition of LTC4S enhances the production of PCTR, MCTR, and RCTR. Human M2-like macrophages were incubated for 1 h with the LTC4S inhibitor TK05 (5 µM) or 0.01% DMSO (vehicle) at 37°C and then with E. coli for 2 additional hours (O6:K2:H1; ratio, 1:50). A) Schema depicting TK05 structure and mode of action. B) Network pathway visualization of PCTR, MCTR, RCTR, and cysLT amounts in M2-like macrophages. Quantification was obtained by LC-MS/MS analyses. Node size represents the amount of CTRs and cysLTs (pg/107 cells) after TK05 treatment, and node color represents the fold change of each CTR and cysLT after TK05 treatment relative to vehicle (n = 3). See for structures. DPEP, dipeptidase; GGT, γ-glutamyl transferase.
